4-Chloroaniline (cpd10149) in ModelSEED biochemistry

formula C6H6ClN, charge 0, mass 127.0; SMILES Nc1ccc(Cl)cc1; InChIKey QSNSCYSYFYORTR-UHFFFAOYSA-N

Synonyms: 1-Amino-4-chlorobenzene

KEGG C14450; MetaCyc CPD-23285

Formed in:
- H+ + 2,4-DCA <=> Cl- + 4-Chloroaniline (rxn07601, EC 1.97.1.-)
- H2O + Monolinuron => CO2 + 4-Chloroaniline + N,O-dimethylhydroxylamine (rxn60526)
- H2O + H+ + Monuron => CO2 + (CH3)2NH + 4-Chloroaniline (rxn60683)
Consumed in:
- O2 + 3 H+ + 4-Chloroaniline => NH3 + 4-Chlorocatechol (rxn07600, EC 1.14.-.-)